acetyl-CoA synthetase
KEGG ortholog K01895
Symbol: ACSS1_2, acs
EC: 6.2.1.1

## Reactions catalysed
- ATP + Acetate + CoA <=> AMP + Diphosphate + Acetyl-CoA (R00235)
- Acetyl adenylate + CoA <=> AMP + Acetyl-CoA (R00236)
- ATP + Acetate <=> Diphosphate + Acetyl adenylate (R00316)
- ATP + Propanoate + CoA <=> AMP + Diphosphate + Propanoyl-CoA (R00925)
- Propionyladenylate + CoA <=> AMP + Propanoyl-CoA (R00926)
- ATP + Propanoate <=> Diphosphate + Propionyladenylate (R01354)

## Pathways
- Glycolysis / Gluconeogenesis (map00010)
- Pyruvate metabolism (map00620)
- Glyoxylate and dicarboxylate metabolism (map00630)
- Propanoate metabolism (map00640)
- Methane metabolism (map00680)
- Carbon fixation pathways in prokaryotes (map00720)
- Metabolic pathways (map01100)
- Biosynthesis of secondary metabolites (map01110)
- Microbial metabolism in diverse environments (map01120)
- Carbon metabolism (map01200)

## Modules
- Methanogenesis, acetate => methane (M00357)

## Functional classification
- KEGG Orthology (KO) > Brite Hierarchies > Protein families: metabolism > Lipid biosynthesis proteins
- Enzymes > 6. Ligases > 6.2  Forming carbon-sulfur bonds > 6.2.1  Acid-thiol ligases > 6.2.1.1  acetate---CoA ligase
- Lipid biosynthesis proteins > Acyl-CoA ligase > Short/medium chain acyl-CoA ligase

## Genes in model organisms
- Homo sapiens (human): ACSS2, ACSS1
- Mus musculus (house mouse): Acss2, Acss1
- Drosophila melanogaster (fruit fly): AcCoAS
- Caenorhabditis elegans (nematode): acs-19
- Saccharomyces cerevisiae (budding yeast): ACS1, ACS2
- Arabidopsis thaliana (thale cress): ACS
- Escherichia coli K-12 MG1655: acs
- Bacillus subtilis subsp. subtilis 168: ytcI, acsA
- Rattus norvegicus (rat): Acss1, Acss2
- Danio rerio (zebrafish): acss2, acss1, acss2l
- Schizosaccharomyces pombe (fission yeast): acs1
- Oryza sativa japonica (Japanese rice): 4329518, 4335745
- Mycobacterium tuberculosis H37Rv: acs
- Pseudomonas aeruginosa PAO1: acsA, PA2555, acsB
- Synechocystis sp. PCC 6803: acs

## Cross-references
- COG: COG0365
- GO: 0003987

## References
- Fujino T et al. Acetyl-CoA synthetase 2, a mitochondrial matrix enzyme involved in the oxidation of acetate. J Biol Chem 276:11420-6 (2001) doi:10.1074/jbc.M008782200
- Kumari S et al. Cloning, characterization, and functional expression of acs, the gene which encodes acetyl coenzyme A synthetase in Escherichia coli. J Bacteriol 177:2878-86 (1995) PMID:7751300
